Pathway figure: Proposed schematic representation showing the mechanism of ETH and its effect on neurogenesis
Paper: Ethosuximide Induces Hippocampal Neurogenesis and Reverses Cognitive Deficits in an Amyloid-β Toxin-induced Alzheimer Rat Model via the Phosphatidylinositol 3-Kinase (PI3K)/Akt/Wnt/β-Catenin Pathway. Shashi Kant Tiwari, et al. J Biol Chem. 2015 Nov 20;290(47):28540-28558. PMC4653709, FIGURE 12
Candidate Homo sapiens genes, from OCR of the figure and alias matching: APC, GSK3A, CTNNB1

Caption: Proposed schematic representation showing the mechanism of ETH and its effect on neurogenesis. On the basis of our experimental and in silico studies, we found that ETH may induce the PI3K/Akt/Wnt/β-catenin signaling. Binding of Wnt ligands with Frizzled receptor and phosphorylated co-receptor low density lipoprotein (LRP-5/6) leads to activation of cytoplasmic dishevelled (Dvl) protein. Activated dishevelled then binds with destruction complex Axin·APC·GSK-3β, inhibits GSK-3β by its phosphorylation, and activates the levels of β-catenin. Inhibition of GSK-3β leads to accumulation of cytoplasmic β-catenin and its translocation into the nucleus. In the nucleus, β-catenin interacts with the Tcf·Lef promoter complex, leading to activation of their target genes, which play an important role in NSC proliferation and differentiation. ETH activates PI3K·Akt, which in turn phosphorylates and inactivates GSK-3β and activates β-catenin. ETH enhances expression of Wnt pathway genes. The blockage of the Wnt·β-catenin signaling (β-catenin siRNA and Dkk-1) and PI3K·Akt pathway (LY294002) results in inhibition of ETH-induced cell proliferation and neuronal differentiation. ETH also blocks Aβ-mediated inhibition of neurogenesis through activation of PI3K/Akt/Wnt/β-catenin signaling.
